# PROP1 (PROP paired-like homeobox 1)

Organism: Homo sapiens
Source: CollecTRI
Content: signed transcription factor to target gene interactions collected from curated and text-mined resources

Activated targets (5):
- CGA (glycoprotein hormones, alpha polypeptide): ExTRI, GEREDB, NTNU curated; PMID 17032749
- FSHB (follicle stimulating hormone subunit beta): ExTRI, GEREDB; PMID 15474519, 16394624, 17032749, 17445765
- LHB (luteinizing hormone subunit beta): ExTRI, GEREDB; PMID 17032749
- POU1F1 (POU class 1 homeobox 1): ExTRI, GEREDB, HTRI; PMID 17445765, 18653712, 20381582
- PRL (prolactin): GEREDB; PMID 12960004

Targets with no sign in the literature, counted as activated by default (8):
- CASP3 (caspase 3): GEREDB; PMID 16556738
- HESX1 (HESX homeobox 1): ExTRI; PMID 17445765
- NOTCH2 (notch receptor 2): ExTRI, GEREDB; PMID 14732396
- PROP1 (PROP paired-like homeobox 1): ExTRI; PMID 17032749
- TLE1 (TLE family member 1, transcriptional corepressor): ExTRI; PMID 20181723
- TLE2 (TLE family member 2, transcriptional corepressor): GEREDB; PMID 12907761
- TLE3 (TLE family member 3, transcriptional corepressor): ExTRI; PMID 20181723
- TSHB (thyroid stimulating hormone subunit beta): ExTRI; PMID 18594277
